Inhibition, Deiodinase 1
Key event 1009, AOP-Wiki

Level of organisation: Molecular
Component: process catalytic activity (GO:0003824), object type I iodothyronine deiodinase (PR:000006480), action decreased
Downstream events: Decreased, Triiodothyronine (T3); Reduced, Posterior swim bladder inflation; Decreased, Triiodothyronine (T3) in tissues
Taxa (evidence): rat (high), mouse (moderate), pigs (moderate), Ovis orientalis aries (moderate), fathead minnow (moderate), killifish (moderate), gilthead bream (moderate), African clawed frog (moderate), human (high), Oreochromis niloticus (moderate), zebrafish (moderate), mammals (high), fish (high), Amphibia (moderate)
Life stages: All life stages (moderate)
Sex: Unspecific (moderate)

Part of:
- Deiodinase 1 inhibition leading to increased mortality via reduced posterior swim bladder inflation (AOP 157, as molecular initiating event)
- Deiodinase 1 inhibition leading to increased mortality via reduced anterior swim bladder inflation (AOP 158, as molecular initiating event)
- Type I iodothyronine deiodinase (DIO1) inhibition leading to altered amphibian metamorphosis (AOP 189, as molecular initiating event)

How it works:
Disruption of the thyroid hormone system is increasingly being recognized as an important toxicity pathway, as it can cause many adverse outcomes. Thyroid hormones do not only play an important role in the adult individual, but they are also critical during embryonic development. Thyroid hormones (THs) play an important role in a wide range of biological processes in vertebrates including growth, development, reproduction, cardiac function, thermoregulation, response to injury, tissue repair and homeostasis. Numerous chemicals are known to disturb thyroid function, for example by inhibiting thyroperoxidase (TPO) or deiodinase (DIO), upregulating excretion pathways or modifying gene expression. The two major thyroid hormones are triiodothyronine (T3) and thyroxine (T4), both iodinated derivatives of tyrosine. Most TH actions depend on the binding of T3 to its nuclear receptors. Active and inactive THs are tightly regulated by enzymes called iodothyronine deiodinases (DIO). The activation occurs via outer ring deiodination (ORD), i.e. removing iodine from the outer, phenolic ring of T4 to form T3, while inactivation occurs via inner ring deiodination (IRD), i.e. removing iodine from the inner tyrosol ring of T4 or T3.
Three types of iodothyronine deiodinases (DIO1-3) have been described in vertebrates that activate or inactivate THs and are therefore important mediators of TH action. All deiodinases are integral membrane proteins of the thioredoxin superfamily that contain selenocysteine in their catalytic centre. Type I deiodinase is capable of both ORD and IRD, including the conversion of T4 into T3, as well as the conversion of reverse T3 (rT3) to 3,3'-Diiodothyronine (3,3’ T2). rT3, rather than T4, is the preferred substrate for DIO1. furthermore, DIO1 has a very high Km (µM range, compared to nM range for DIO2) (Darras and Van Herck, 2012). Type II deiodinase (DIO2) is only capable of ORD activity with T4 as a preferred substrate (i.e., activation of T4 to T3). DIO3 can inner ring deiodinate T4 and T3 to the inactive forms of THs, rT3 and 3,3’-T2 respectively. DIO1 is a plasma membrane protein with its catalytic domain facing the cytosol. The relative contribution of the DIOs to thyroid hormone levels varies amongst species, developmental stages and tissues.

How it is measured or detected:
At this time, there are no approved OECD or EPA guideline protocols for measurement of DIO inhibition. Deiodination is the major pathway regulating T3 bioavailability in mammalian tissues. In vitro assays can be used to examine inhibition of deiodinase 1 (DIO1) activity upon exposure to thyroid disrupting compounds.
Several methods for deiodinase activity measurements are available. A first in vitro assay measures deiodinase activities by quantifying the radioactive iodine release from iodine-labelled substrates, depending on the preferred substrates of the isoforms of deiodinases (Ferreira et al., 2002; Forhead et al., 2006; Freyberger and Ahr, 2006; Pavelka, 2010; Stinckens et al., 2018). Another assay uses a chromatography-based method coupled to mass spectroscopy to measure products of thyroxin resulting from deiodinase type-1 activity (Butt et al., 2011). A colorimetric method (Renko et al., 2012), the Sandell-Kolthoff method, that measures the release of iodine from T4 is also available. Each of these assays requires a source of deiodinase which can be obtained for example using unexposed pig liver tissue (available from slaughterhouses) or rat liver tissue. Renko et al. (2015), Hornung et al. (2018) and Olker et al. (2019) on the other hand used an adenovirus expression system to produce the DIO1 enzyme and developed an assay for nonradioactive measurement of iodide released using the Sandell-Kolthoff method, a photometric method based on Ce4+ reduction (Renko et al., 2012), in a 96-well plate format. This assay was then used to screen the ToxCast Phase 1 chemical library. The specific synthesis of DIO1 through the adenovirus expression system provides an important advantage over other methods where activity of the different deiodinase isoforms needs to be distinguished in other ways, such as based on differences in enzyme kinetics.
Measurements of in vivo deiodinase activity in tissues collected from animal experiments are scarce. Noyes et al. (2011) showed decreased rate of outer ring deiodination (mediated by DIO1 and DIO2) in whole fish microsomes after exposure to BDE-209. After incubation with the substrate, thyroid hormone levels were measured using LC-MS/MS. Houbrechts et al. (2016) confirmed decreased DIO1 activity in a DIO1-DIO2 knockdown zebrafish at the ages of 3 and 7 days post fertilization. Decreased T3 levels are often used as evidence of DIO inhibition, for example after exposure to iopanoic acid, in fish species such as zebrafish (Stinckens et al., 2020) and fathead minnow (Cavallin et al., 2017). It should be noted that it is difficult to make the distinction between decreased T3 levels caused by outer ring deiodination mediated by DIO2 inhibition or DIO1 inhibition. Renko et al. (2022) showed tissue-specific changes in DIO1 activity in hyper- and hypothyroid mice.

Taxonomic applicability:
Taxonomic: Deiodination by DIO enzymes is known to exist in a wide range of vertebrates and invertebrates. Therefore, this KE is plausibly applicable across vertebrates. Studies reporting DIO1 inhibition have used human liver (Kuiper et al., 2006), human recombinant DIO1 enzyme (Olker et al., 2019), rat (Rattus norvegicus) liver (Klaren et al., 2005; Freyberger and Ahr, 2006; Kuiper et al., 2006; Pavelka, 2010) and thyroid gland (Ferreira et al., 2002), mouse (Mus musculus) brain (hernandez et al., 2006), hog (Sus scrofa domesticus) liver (Stinckens et al., 2018), sheep (Ovis orientalis aries) fetal hepatic, renal and perirenal adipose tissue (Forhead et al., 2006), tadpole (Xenopus laevis) liver (Kuiper et al., 2006), fathead minnow (Pimephales promelas) whole fish (Noyes et al., 2011), Nile tilapia (Oreochromis niloticus) liver (Walpita et al., 2007), Gilthead Seabream (Sparus aurata) kidney (Klaren et al., 2005), and killifish (Fundulus heteroclitus) liver (Orozco et al., 2003) among others. The latter teleostean DIO1 enzymes as well as amphibian enzymes differ from other vertebrate DIO1 enzymes in their lower sensitivity to propylthiouracil (PTU), a typical DIO1 inhibitor in mammals.
In mammals, DIO2 is thought to control the intracellular concentration of T3, while DIO1 is thought to be more important in determining systemic T3 levels. (Marsili et al., 2011), and the same appears to be true for birds. However, this hypothesis has been challenged. For example, Maia et al. (2005) determined that in a normal physiological situation in humans the contribution of DIO2 to plasma T3 levels is twice that of DIO1. Only in a hyperthyroid state was the contribution of DIO1 higher than that of DIO2. A DIO1 knockout mouse showed normal T3 levels and a normal general phenotype and DIO1 was rather found to play a role in limiting the detrimental effects of conditions that alter normal thyroid function, including hyperthyroidism and iodine deficiency (Schneider et al., 2006). van der Spek et al. concluded that the primary role of DIO1 in vivo is to degrade inactivated TH (van der Spek et al., 2017).
By contrast, DIO1 function in teleostean and amphibian T3 plasma regulation is less clear (Finnson et al. 1999, Kuiper et al. 2006). The presence of DIO1 in the liver of teleosts has been a controversial issue, and both the high level of DIO2 activity and its expression in the liver of teleosts are unique among vertebrates (Orozco and Valverde, 2005). This could explain why DIO2 inhibition seems to be more important than DIO1 inhibition in determining the adverse outcome in zebrafish (Stinckens et al., 2018).
According to the evaluation of the empirical taxonomic domain of applicability (tDOA) of an adverse outcome pathway network for thyroid hormone system disruption (THSD) by Haigis et al., 2023, the level of confidence for a linkage between DIO1 inhibition and reduced thyroid hormone (TH) levels was considered high for mammals and fish (Butt et al., 2011, Cavallin et al., 2017, Da Silva et al., 2019, Darras, 2021, Darras and Van Herck, 2012, Finnson et al., 1999, Galton et al., 2009, Gogoi and Kalita, 2020, Haselman et al., 2022, Hornung et al., 2018, Mol et al., 1998, Noyes et al., 2011, Olker et al., 2019, Orozco et al., 2003, Schneider et al., 2006, St. Germain, 1988, Stinckens et al., 2018, 2020, Walpita et al., 2010) and moderate for amphibians (Becker et al., 1997, Darras, 2021, Darras and Van Herck, 2012, Fini et al., 2007, Haselman et al., 2022, Kuiper et al., 2006). This was supported by structural protein conservation analysis by Lalone et al., 2018 and Haigis et al., 2023. Structural protein conservation of mammalian, fish, amphibian, reptilian and avian DIO1 was found compared to the human (Homo sapiens) protein target using the U.S. Environmental Protection Agency’s Sequence Alignment to Predict Across Species Susceptibility (SeqAPASS v6.0; seqapass.epa.gov/seqapass/) tool, while acknowledging the potential existence of interspecies differences in conservation. It should be mentioned that although the level of DIO1 conservation between chicken and the human reference was relatively high, SeqAPASS did not predict DIO1 conservation for birds in general. Furthermore, a known DIO1 inhibitor in mammals (6-Propylthiouracil) inhibited DIO1 in liver microsomes of certain reptilian and avian species (Darras, 2021, Darras and Van Herck, 2012, Fenton and Valverde-R, 2000, Hugenberger and Licht, 1999).
Life stage: Deiodinase activity is important for all vertebrate life stages. Already during early embryonic development, deiodinase activity is needed to regulate thyroid hormone concentrations and coordinate developmental processes. However, the role of DIO1 and DIO2 seems to be distinct. The fact that DIO1 knockdown during zebrafish development only causes developmental defects when combined with DIO2 knockdown (Walpita et al., 2010), suggests that DIO1 is only important in cases of increased TH need during specific stages of development, as supported by increased expression during such stages (Vergauwen et al., 2018), and in cases of thyroid hormone depletion in fish. There can also be differences in sensitivity between sexes. There is evidence for sex- and age-differences of Dio1 expression in mice (Schomburg et al., 2007).
Sex: This KE is plausibly applicable to both sexes. Deiodinases are important for TH homeostasis and identical in both sexes. There can however be differences in sensitivity between sexes. There is evidence for sex- and age-differences of Dio1 expression in mice (Schomburg et al., 2007).

References:
Becker, K.B., Stephens, K.C., Davey, J.C., Schneider, M.J., and Galton, V.A. (1997). The type 2 and type 3 iodothyronine deiodinases play important roles in coordinating development in Rana catesbeiana tadpoles. Endocrinology 138, 2989–2997.
Butt, C.M., Wang, D.L., Stapleton, H.M., 2011. Halogenated Phenolic Contaminants Inhibit the In Vitro Activity of the Thyroid- Regulating Deiodinases in Human Liver. Toxicological Sciences 124, 339-347.
Cavallin JE, Ankley GT, Blackwell BR, Blanksma CA, Fay KA, Jensen KM, Kahl MD, Knapen D, Kosian PA, Poole ST et al. 2017. Impaired swim bladder inflation in early life stage fathead minnows exposed to a deiodinase inhibitor, iopanoic acid. Environmental Toxicology and Chemistry. 36(11):2942-2952.
Da Silva, M. M., Goncalves, C. F. L., Miranda-Alves, L., Fortunato, R. S., Carvalho, D. P., and Ferreira, A. C. F. (2019). Inhibition of type 1 iodothyronine deiodinase by bisphenol A. Horm. Metab. Res. 51, 671–677.
Darras, V. M. (2021). Deiodinases: How nonmammalian research helped shape our present view. Endocrinology 162.
Darras, V.M., Van Herck, S.L.J., 2012. Iodothyronine deiodinase structure and function: from ascidians to humans. Journal of Endocrinology 215, 189-206.
Fenton, B., and Valverde-R, C. (2000). Hepatic outer-ring deiodinase in a Mexican endemic lizard (Sceloporus grammicus). Gen. Comp. Endocrinol. 117, 77–88.
Ferreira, A.C.F., Lisboa, P.C., Oliveira, K.J., Lima, L.P., Barros, I.A., Carvalho, D.P., 2002. Inhibition of thyroid type 1 deiodinase activity by flavonoids. Food and Chemical Toxicology 40, 913-917.
Fini, J. B., Le Mevel, S., Turque, N., Palmier, K., Zalko, D., Cravedi, J. P., and Demeneix, B. A. (2007). An in vivo multiwell-based fluorescent screen for monitoring vertebrate thyroid hormone disruption. Environ. Sci. Technol. 41, 5908–5914.
Finnson, K.W., McLeese, J.M., Eales, J.G., 1999. Deiodination and deconjugation of thyroid hormone conjugates and type I deiodination in liver of rainbow trout, Oncorhynchus mykiss. General and Comparative Endocrinology 115, 387-397.
Forhead, A.J., Curtis, K., Kaptein, E., Visser, T.J., Fowden, A.L., 2006. Developmental control of iodothyronine deiodinases by cortisol in the ovine fetus and placenta near term. Endocrinology 147, 5988-5994.
Freyberger, A., Ahr, H.J., 2006. Studies on the goitrogenic mechanism of action of N,N,N',N'-tetramethylthiourea. Toxicology 217, 169-175.
Galton, V. A., Schneider, M. J., Clark, A. S., and St. Germain, D. L. (2009). Life without thyroxine to 3,5,30-triiodothyronine conversion: Studies in mice devoid of the 50-deiodinases. Endocrinology 150, 2957–2963.
Gogoi, P., and Kalita, J. C. (2020). Effects of butylparaben exposure on thyroid peroxidase (TPO) and type 1 iodothyronine deiodinase (D1) in female Wistar rats. Toxicology 443, 152562.
Haigis A-C., Vergauwen L., LaLone C.A., Villeneuve D.L., O'Brien J.M., Knapen D. (2023). Cross-species applicability of an adverse outcome pathway network for thyroid hormone system disruption. Toxicol Sci. 195, 1-27.
Haselman, J. T., Olker, J. H., Kosian, P. A., Korte, J. J., Denny, J. S., Tietge, J. E., Hornung, M. W., and Degitz, S. J. (2022). Characterization of the mechanistic linkages between iodothyronine deiodinase inhibition and impaired Thyroid-Mediated growth and development in Xenopus laevis sing iopanoic acid. Toxicol. Sci. 187, 139–149.
Hernandez, A., Martinez, M.E., Fiering, S., Galton, V.A., St Germain, D., 2006. Type 3 deiodinase is critical for the maturation and function of the thyroid axis. J Clin Invest 116, 476-484.
Hornung, M.W., Korte, J.J., Olker, J.H., Denny, J.S., Knutsen, C., Hartig, P.C., Cardon, M.C., Degitz, S.J., 2018. Screening the ToxCast Phase 1 Chemical Library for Inhibition of Deiodinase Type 1 Activity. Toxicological Sciences 162, 570-581.
Houbrechts AM, Vergauwen L, Bagci E, Van Houcke J, Heijlen M, Kulemeka B, Hyde DR, Knapen D, Darras VM. 2016. Deiodinase knockdown affects zebrafish eye development at the level of gene expression, morphology and function. Molecular and Cellular Endocrinology. 424(C):81-93.
Hugenberger, J. L., and Licht, P. (1999). Characterization of thyroid hormone 50-monodeiodinase activity in the turtle (Trachemys scripta). Gen. Compar. Endocrinol. 113, 343–359
Klaren, P.H.M., Haasdijk, R., Metz, J.R., Nitsch, L.M.C., Darras, V.M., Van der Geyten, S., Flik, G., 2005. Characterization of an iodothyronine 5 '-deiodinase in gilthead seabream (Sparus auratus) that is inhibited by dithiothreitol. Endocrinology 146, 5621-5630.
Kuiper, G., Klootwijk, W., Dubois, G.M., Destree, O., Darras, V.M., Van der Geyten, S., Demeneix, B., Visser, T.J., 2006. Characterization of recombinant Xenopus laevis type I iodothyronine deiodinase: substitution of a proline residue in the catalytic center by serine (Pro132Ser) restores sensitivity to 6-propyl-2-thiouracil. Endocrinology 147, 3519-3529.
Lalone, C. A., Villeneuve, D. L., Doering, J. A., Blackwell, B. R., Transue, T. R., Simmons, C. W., Swintek, J., Degitz, S. J., Williams, A. J., and Ankley, G. T. (2018). Evidence for cross species extrapolation of mammalian-based high-throughput screening assay results. Environ. Sci. Technol. 52, 13960–13971
Marsili, A., Zavacki, A.M., Harney, J.W., Larsen, P.R., 2011. Physiological role and regulation of iodothyronine deiodinases: A 2011 update. Journal of Endocrinological Investigation 34, 395-407.
Mol, K. A., Van Der Geyten, S., Burel, C., Kühn, E. R., Boujard, T., and Darras, V. M. (1998). Comparative study of iodothyronine outer ring and inner ring deiodinase activities in five teleostean fishes. Fish Physiol. Biochem. 18, 253–266.
Noyes, P.D., Hinton, D.E., Stapleton, H.M., 2011. Accumulation and Debromination of Decabromodiphenyl Ether (BDE-209) in Juvenile Fathead Minnows (Pimephales promelas) Induces Thyroid Disruption and Liver Alterations. Toxicological Sciences 122, 265-274.
Olker, J.H., Korte, J.J., Denny, J.S., Hartig, P.C., Cardon, M.C., Knutsen, C.N., Kent, P.M., Christensen, J.P., Degitz, S.J., Hornung, M.W., 2019. Screening the ToxCast Phase 1, Phase 2, and e1k Chemical Libraries for Inhibitors of Iodothyronine Deiodinases. Toxicological Sciences 168, 430-442.
Orozco, A., Valverde, R.C., 2005. Thyroid hormone deiodination in fish. Thyroid 15, 799-813.
Orozco, A., Villalobos, P., Jeziorski, M.C., Valverde, C., 2003. The liver of Fundulus heteroclitus expresses deiodinase type 1 mRNA. General and Comparative Endocrinology 130, 84-91.
Pavelka, S., 2010. Radiometric enzyme assays: development of methods for extremely sensitive determination of types 1, 2 and 3 iodothyronine deiodinase enzyme activities. Journal of Radioanalytical and Nuclear Chemistry 286, 861-865.
Renko, K., Hoefig, C.S., Hiller, F., Schomburg, L., Kohrle, J., 2012. Identification of Iopanoic Acid as Substrate of Type 1 Deiodinase by a Novel Nonradioactive Iodide-Release Assay. Endocrinology 153, 2506-2513
Renko K, Schäche S, Hoefig CS, Welsink T, Schwiebert C, Braun D, Becker NP, Köhrle J, and Schomburg L (2015). An improved nonradioactive screening method identifies genistein and xanthohumol as potent inhibitors of iodothyronine deiodinases. Thyroid 25, 962–968. [PubMed: 25962824]
Renko, K., Kerp, H., Pape, J., Rijntjes, E., Burgdorf, T., Führer, D., Köhrle, J. 2022. Tentative Application of a Streamlined Protocol to Determine Organ-Specific Regulations of Deiodinase 1 and Dehalogenase Activities as Readouts of the Hypothalamus-Pituitary-Thyroid-Periphery-Axis. Frontiers in Toxicology 4, 10.3389/ftox.2022.822993
Schneider, M.J., Fiering, S.N., Thai, B., Wu, S.Y., St Germain, E., Parlow, A.F., St Germain, D.L., Galton, V.A., 2006. Targeted disruption of the type 1 selenodeiodinase gene (Dio1) results in marked changes in thyroid hormone economy in mice. Endocrinology 147, 580-589.
Schomburg, L., Riese, C., Renko, K., Schweizer, U., 2007. Effect of age on sexually dimorphic selenoprotein expression in mice. Biological Chemistry 388, 1035-1041.
St. Germain, D. L. (1988). Dual mechanisms of regulation of type I iodothyronine 50-deiodinase in the rat kidney, liver, and thyroid gland. Implications for the treatment of hyperthyroidism with radiographic contrast agents. J. Clin. Invest. 81, 1476–1484.
Stinckens, E., Vergauwen, L., Ankley, G.T., Blust, R., Darras, V.M., Villeneuve, D.L., Witters, H., Volz, D.C., Knapen, D., 2018. An AOP-based alternative testing strategy to predict the impact of thyroid hormone disruption on swim bladder inflation in zebrafish. Aquatic Toxicology 200, 1-12.
Stinckens E, Vergauwen L, Blackwell BR, Anldey GT, Villeneuve DL, Knapen D. 2020. Effect of thyroperoxidase and deiodinase inhibition on anterior swim bladder inflation in the zebrafish. Environmental Science & Technology. 54(10):6213-6223.
van der Spek, A.H., Fliers, E., Boelen, A., 2017. The classic pathways of thyroid hormone metabolism. Molecular and Cellular Endocrinology 458, 29-38.
Vergauwen, L., Cavallin, J.E., Ankley, G.T., Bars, C., Gabriels, I.J., Michiels, E.D.G., Fitzpatrick, K.R., Periz-Stanacev, J., Randolph, E.C., Robinson, S.L., Saari, T.W., Schroeder, A.L., Stinckens, E., Swintek, J., Van Cruchten, S.J., Verbueken, E., Villeneuve, D.L., Knapen, D., 2018. Gene transcription ontogeny of hypothalamic-pituitary-thyroid axis development in early-life stage fathead minnow and zebrafish. General and Comparative Endocrinology 266, 87-100.
Visser, T.J., Van Overmeeren, E., Fekkes, D., Docter, R., Hennemann, G. 1979. Inhibition of iodothyronine 5'-deiodinase by thioureylenes: structure-activity relationship. FEBS Letters, 103, 2.
Walpita, C.N., Crawford, A.D., Darras, V.M., 2010. Combined antisense knockdown of type 1 and type 2 iodothyronine deiodinases disrupts embryonic development in zebrafish (Danio rerio). Gen Comp Endocrinol 166, 134-141.
Walpita, C.N., Grommen, S.V., Darras, V.M., Van der Geyten, S., 2007. The influence of stress on thyroid hormone production and peripheral deiodination in the Nile tilapia (Oreochromis niloticus). Gen Comp Endocrinol 150, 18-25.